Lrtm2 (MGI:MGI:2141485)
GO-CAM causal activity model. Organism: Mus musculus.

Annotated activities:
- Lrtm2 acts causally upstream of or within positive regulation of synapse assembly [PMID 24613359]